Pathway: D-glucarate degradation
Organism: Pseudomonas fluorescens (strain Pf0-1)

Class: Carbohydrate acid metabolism

Sub-pathway: 2,5-dioxopentanoate from D-glucarate
Step 2 of 2: Probable 5-dehydro-4-deoxyglucarate dehydratase, gene Pfl01_0827, UniProt Q3KI36, EC 4.2.1.41
  5-dehydro-4-deoxy-D-glucarate + H(+) = 2,5-dioxopentanoate + CO2 + H2O [RHEA:24608]
  Evidence for the pathway: by sequence model
